Kinase: MAPK1 (mitogen-activated protein kinase 1)
Organism: Homo sapiens
Source: PhosphoSitePlus kinase-substrate dataset
Notation: residue and position, then seven residues on each side, with modifiable residues in lower case

Substrates (242):
- ABI1: S410 DIPMFDDsPPPPPPP (in vivo); S183 PPtQKPPsPPMsGRG (in vivo and in vitro); S225 ARLGsQHsPGRtAsL (in vivo and in vitro); S267 PIAVPtPsPPTIGPE (in vivo); T394 ENIADsPtPPPPPPP (in vivo); S392 VQENIADsPtPPPPP (in vivo); S216 VPNDyMtsPARLGsQ (in vivo); T265 GIPIAVPtPsPPTIG (in vivo)
- ADAM17: T735 kPFPAPQtPGRLQPA (in vivo and in vitro)
- ADD1: S358 AKsRsPGsPVGEGtG (in vivo and in vitro); S669 EEAHRPPsPtEAPTE (in vivo and in vitro); S707 GAAADPGsDGsPGKs (in vivo and in vitro); S355 kYKAKsRsPGsPVGE (in vivo and in vitro)
- ADD2: S600 PAksAPAsPVQsPAK (in vivo and in vitro); S596 EPGsPAksAPAsPVQ (in vivo and in vitro); S592 tAPEEPGsPAksAPA (in vivo and in vitro)
- AKAP4: T265 KERISPRtPAsKIAs in AKAP_110 (in vivo and in vitro)
- ALOX5 (arachidonate 5-lipoxygenase): S664 QLPYYYLsPDRIPNs (in vitro)
- APBB1: T709 PKRLGAHtP______ (in vivo and in vitro); S175 EEEEDLSsPPGLPEP (in vivo and in vitro); S347 TFPAQSLsPEPLPQE (in vivo and in vitro); S287 WEPPGRAsPsQGSSP (in vivo and in vitro)
- AR: S516 VSRVPYPsPTCVkSE (in vivo)
- ARHGEF2: T679 PGVELLLtPREPALP (in vivo)
- ARRB1: S412 EEEDGtGsPQLNNR_ (in vivo and in vitro)
- ARRB2: S14 TRVFKKssPNCKLtV (in vitro); T276 FCKVYTItPLLSDNR in Arrestin_C (in vitro)
- ASB2: S371 RIRRSGVsPLHLAAE in Ank_2 (in vivo)
- ASL: S417 LQELQTIsPLFSGDV (in vivo and in vitro)
- ATF2: T71 IVADQtPtPtRFLkN (in vivo and in vitro)
- BAD: S75 EIRsRHssyPAGtED in Bcl-2_BAD (in vivo)
- BANP: T337 VkSFSRRtPNSSSYC (in vivo); T352 PSEPMMStPPPASEL (in vivo)
- BCL2: T74 ARtsPLQtPAAPGAA (in vivo); S87 AAAGPALsPVPPVVH (in vivo and in vitro); T56 FSSQPGHtPHPAASR (in vivo)
- BCL2L11: S69 GPLAPPAsPGPFATR (in vivo and in vitro)
- BCL3: S122 CPMEHPLsADIAMAT (in vitro, rat kinase)
- BCL6: S333 KGLVsPQsPQKsDCQ (in vivo); S343 KsDCQPNsPTESCSS (in vivo)
- BMF: S74 DKATQTLsPAsPSQG in BMF (in vivo and in vitro); S77 TQTLsPAsPSQGVML in BMF (in vivo and in vitro)
- BRAF: T401 sTtGLsAtPPAsLPG (in vivo); T753 yACAsPKtPIQAGGy (in vivo)
- CAD: T456 KVYFLPItPHYVTQV (in vivo and in vitro)
- CALD1: S789 QsVDKVtsPtKV___ (in vitro, mouse kinase); S534 QSVDKVTsPTKV___ (in vivo)
- CAPN2: S50 GTLFQDPsFPAIPSA in Peptidase_C2 (in vivo)
- CASP8: S387 yLEMDLSsPQTRYIP in Peptidase_C14 (in vivo and in vitro)
- CASP9: T125 PEVLRPEtPRPVDIG (in vivo and in vitro); T125 PEVLRPEtPRPVDIG (in vitro, rat kinase)
- CCDC88A (coiled-coil and HOOK domain protein 88A): S233 HASSSAQsPCGsPGM (in vitro, mouse kinase); S237 SAQsPCGsPGMKRTE (in vitro, mouse kinase); S233 HASSSAQsPCGsPGM (in vivo); S237 SAQsPCGsPGMKRTE (in vivo)
- CCNB1: S126 PILVDTAsPsPMETs (in vitro); S128 LVDTAsPsPMETsGC (in vitro)
- CDC73: S465 PWLLPDGsPVDIFAK (in vivo)
- CDCA5: S209 DMtLPGIsPPPEKQK in Sororin (in vivo); S79 AVQsPRRsPRIsFFL (in vivo)
- CDK2: T160 GVPVRtytHEVVtLW in Pkinase (in vivo)
- CDKN1A: S98 GGRRPGTsPALLQGT (in vitro); S130 sGEQAEGsPGGPGDs (in vivo and in vitro); T57 NFDFVtEtPLEGDFA in CDI (in vivo and in vitro)
- CDKN1B: T187 NAGsVEQtPKKPGLR (in vitro); S10 NVRVSNGsPsLErMD (in vitro); S178 EENVsDGsPNAGsVE (in vitro)
- CEBPA: S21 PMsSHLQsPPHAPSS (in vivo and in vitro)
- CEBPB (CCAAT enhancer binding protein beta): T235 SsssPPGtPSPADAK (in vivo and in vitro)
- CENPE: S2654 sRsKsLPsPHPVRYF (in vitro); S2608 tCENsPKsPKVtGTA (in vitro); S2639 QDPVPKEsPkSCFFD (in vitro); S2605 KQVtCENsPKsPKVt (in vitro)
- CEP55: S425 NREKVAAsPksPtAA (in vivo); S428 KVAAsPksPtAALNE (in vivo)
- CIC: S1389 sPRAILGsYRKKRKN (in vivo); S1409 sAPEDPtsPKRKMRR (in vivo)
- CIITA: S280 TVHGLPTsPDRPGsT (in vivo and in vitro); S288 PDRPGsTsPFAPsAT (in vivo and in vitro)
- CITED2: T166 KHSGGSStPGGSGGS in CITED (in vitro); S85 VNGGHPPsALAPAAR in CITED (in vitro); T175 GGSGGSStPGGSGSS in CITED (in vitro)
- COPS6: S148 QVCEIIEsPLFLkLN in JAB (in vivo)
- CREBBP: S93 IGNVSASsPVQQGLG (in vivo)
- CRTC2: S238 DAkKLSSsSSRPRsC in TORC_M (in vivo)
- CRTC3: S391 RRRQPPVsPLtLsPG (in vivo)
- CSNK2A1: S362 ISSVPtPsPLGPLAG (in vivo and in vitro); T360 SGISSVPtPsPLGPL (in vivo and in vitro)
- CTNND1: T906 sLDNNystPNERGDH (in vitro); T310 GtARRtGtPsDPRRR (in vitro); T308 DyGtARRtGtPsDPR (in vitro)
- CTTN: S405 KtQtPPVsPAPQPtE (in vivo and in vitro); S418 tEErLPssPVyEDAA (in vivo and in vitro)
- DAPK1: S734 NsSRFPPsPLASKPT (in vivo and in vitro)
- DAZAP1: T315 GVPPPPAtPGAAPLA (in vitro); T269 FTSYIVStPPGGFPP (in vitro)
- DHPS (deoxyhypusine synthase): S233 KNHIPVFsPALTDGS in DS (in vivo and in vitro)
- DLG2: S323 KtsLPPIsPGRySPI in PDZ_assoc (in vitro)
- DMTN: S96 KstsPPPsPEVWADs in AbLIM_anchor (in vivo and in vitro); S90 ERsLSPKstsPPPsP in AbLIM_anchor (in vivo and in vitro)
- DNM1L: S616 PIPIMPAsPQKGHAV (in vivo and in vitro)
- DNMT3A: S255 QQPTDPAsPTVATtP (in vitro)
- DUSP1: S323 HCSAEAGsPAMAVLD (in vivo and in vitro); S296 kQRRSIIsPNFSFMG in DSPc (in vivo and in vitro)
- DUSP16 (dual specificity phosphatase 16): S446 TNKLCQFsPVQELSE (in vivo)
- DUSP5: S346 IGHLQTLsPDMQGAY (in vivo); T321 ESEILPStPNPQPPS (in vivo); S376 TVSELSRsPVATATS (in vivo)
- DUSP6: S159 DGSCSSSsPPLPVLG (in vivo and in vitro); S197 SATDSDGsPLSNSQP (in vivo and in vitro)
- DYRK1B: S421 YEPAARIsPLGALQH in Pkinase (in vitro)
- EGFR: T693 RELVEPLtPsGEAPN (in vivo and in vitro)
- EIF2AK2: T451 kRtRSKGtLRyMsPE in Pkinase (in vitro)
- EIF2S1: S52 MILLsELsRRRIRsI in S1 (in vitro)
- EIF4EBP1: S65 FLMECrNsPVtktPP in eIF_4EBP (in vitro); T70 rNsPVtktPPRDLPt in eIF_4EBP (in vitro); T37 PPGDysttPGGtLFs in eIF_4EBP (in vitro); T46 GGtLFsttPGGtRII in eIF_4EBP (in vitro)
- EIF4G1: S1232 EAALPPVsPLKAALs (in vivo and in vitro)
- ELK1: S383 IHFWSTLsPIAPRsP (in vitro, mouse kinase); S383 IHFWSTLsPIAPRsP (in vivo and in vitro)
- EP300: T1960 QHQMPPMtPMAPMGM (in vitro); S2279 PVQPNPMsPQQHMLP (in vivo and in vitro); T317 VQQPGLVtPVAQGMG (in vitro); S2366 MEQGHFAsPDQNSML (in vivo and in vitro); T938 LLPPQPAtPLSQPAV (in vitro); S2315 RsPQPVPsPrPQsQP (in vivo and in vitro); S2039 GLGQVGIsPLKPGTV in Creb_binding (in vivo); S1038 STSATQssPAPGQsk (in vivo)
- EPAS1: S672 APLGPPVsPPHVSTF (in vivo and in vitro); S484 SSCSTPNsPEDYYTS (in vivo)
- ERBB2 (erb-b2 receptor tyrosine kinase 2): T701 TELVEPLtPsGAMPN (in vitro)
- ERF: T526 GEAGGPLtPRRVssD (in vivo and in vitro); S161 sPtEDPRsPPACssS (in vivo and in vitro); S251 PLsPFPVsPLAGPGS (in vivo and in vitro); S246 RGGPEPLsPFPVsPL (in vivo and in vitro)
- ERG: S96 kGGkMVGsPDTVGMN (in vivo and in vitro); S215 VDKALQNsPRLMHAR (in vivo and in vitro)
- ESPL1: S1126 IAPStNSsPVLKTKP (in vitro)
- ESR1: S104 FPPLNsVsPsPLMLL in Oest_recep (in vivo and in vitro); S118 LHPPPQLsPFLQPHG in Oest_recep (in vivo and in vitro); S106 PLNsVsPsPLMLLHP in Oest_recep (in vivo and in vitro)
- ETS1: T38 CADVPLLtPSSkEMM (in vitro)
- EWSR1: T79 QPPTGYTtPTAPQAY (in vivo and in vitro)
- EXOC7: S250 sSSGVPysPAIPNKR (in vivo and in vitro)
- FBXW7: S176 KRKLDHGsEVRSFSL (in vivo, mouse kinase); S176 KRKLDHGsEVRSFSL (in vitro); T205 GLVPCSAtPTTFGDL (in vivo)
- FGFR1: S777 SMPLDQysPsFPDTR (in vitro)
- FGFR2: S780 SQPLEQYsPsYPDTR (in vivo)
- FHOD1: S498 PAARtPQsPAPCVLL (in vitro)
- FOS: S374 PSSDSLSsPtLLAL_ (in vivo); T232 GGLPEVAtPESEEAF (in vitro)
- FOSL2: T322 SDsLNsPtLLAL___ (in vivo); S320 QSSDsLNsPtLLAL_ (in vivo)
- FOXO3: S294 QLskWPGsPtsRsSD (in vivo and in vitro); S425 TKGsGLGsPtSSFNS (in vivo and in vitro); S12 PAsPAPLsPLEVELD (in vitro); S344 QDDDAPLsPMLYSSS (in vivo and in vitro)
- GAB1: T476 EANyVPMtPGTFDFS (in vitro)
- GAB2: S623 ALDFQPssPsPHRKP (in vitro)
- GATA6: S266 VSARFPYsPsPPMAN in GATA-N (in vivo)
- GLE1: S99 ssAFsPAsPAtPNGT (in vitro); T102 FsPAsPAtPNGTKGk (in vitro); S93 PKsPDAssAFsPAsP (in vitro); S92 VPKsPDAssAFsPAs (in vitro); S88 QPSFVPKsPDAssAF (in vitro)
- GLI1 (GLI family zinc finger 1): S116 FINSRCTsPGGSYGH (in vitro); S130 HLSIGTMsPSLGFPA (in vitro); S102 LQTVIRTsPSSLVAF (in vitro)
- GLRA1: S408 PPPAPSKsPEEMRKL (in vivo and in vitro)
- GORASP2: T222 LPGQMAGtPItPLKD (in vitro); T225 QMAGtPItPLKDGFT (in vitro)
- GRB10 (growth factor receptor bound protein 10): S476 MNILGsQsPLHPSTL (in vivo and in vitro); S150 PELCGPGsPPVLtPG (in vivo and in vitro)
- GSK3B: T43 kVTTVVAtPGQGPDR (in vivo)
- GTF2I: S633 QsPKRPRsPGSNSKV (in vivo); S627 INTKALQsPKRPRsP (in vivo)
- HDAC6: T1031 ASStDHQtPPtsPVQ (in vivo)
- HECTD3: T157 ARLVPIDtPNHLQRQ (in vivo)
- HELLS: S503 EKEtIELsPtGRPKR in SNF2-rel_dom (in vivo and in vitro)
- HIF1A: S643 kILIAsPsPTHIHkE (in vitro, mouse kinase); S641 DIkILIAsPsPTHIH (in vitro, mouse kinase); S643 kILIAsPsPTHIHkE (in vitro); S641 DIkILIAsPsPTHIH (in vitro)
- HNRNPK: S284 rrDyDDMsPrrGPPP (in vivo)
- HSF1 (heat shock transcription factor 1): S326 ssVDtLLsPTALIDs in Vert_HS_TF (in vivo)
- HSF4: S298 LLkEEPAsPGGDGEA (in vivo and in vitro)
- IER3 (immediate early response 3): T18 MTILQAPtPAPSTIP (in vivo and in vitro)
- IL2RB: T476 PQPLGPPtPGVPDLV (in vivo)
- IRS1: S636 sGDyMPMsPKsVSAP (in vitro); S639 yMPMsPKsVSAPQQI (in vitro)
- JUN: S73 VGLLkLAsPELERLI in Jun (in vivo and in vitro); S63 kNsDLLtsPDVGLLk in Jun (in vivo and in vitro)
- KCNQ2: S476 ADQSLEDsPSKVPKS in KCNQ_channel (in vivo and in vitro, mouse kinase); S414 KDPPPEPsPSKGSPC (in vivo and in vitro, mouse kinase)
- KDM4B: S566 PTWkEPVsPMELTGP (in vivo); S352 tRPTALTsPELSSWS (in vivo); T1065 AKRPRVGtPLAtEDS (in vivo); S622 LGRPPTRsPLsVVKQ (in vivo); T305 IDYGkVAtQCTCRKD (in vivo)
- KLF8: S48 EYRSNMTsPTLLDAN (in vivo)
- KRT8: S432 sAyGGLtsPGLsysL (in vitro, mouse kinase); S432 sAyGGLtsPGLsysL (in vivo)
- L1CAM: S1204 GDIKPLGsDDSLADy in Bravo_FIGEY (in vitro); S1248 NDssGAtsPINPAVA (in vitro)
- LCK: S59 EGSNPPAsPLQDNLV (in vitro)
- LIFR: S1044 WNLVsPDsPRsIDSN (in vivo and in vitro); S1044 WNLVsPDsPRsIDSN (in vivo, rat kinase)
- LIN28A: S200 EEEEEIHsPtLLPEA (in vivo)
- LYL1: S36 APPPKPAsPGPPQVE (in vitro)
- MAFA: S14 MGAELPSsPLAIEYV (in vivo and in vitro); S65 PCSsVPSsPSFCAPS (in vivo and in vitro)
- MAP2K1: T292 EtPPRPRtPGRPLss in Pkinase (in vivo and in vitro); T286 VEGdAAEtPPRPRtP in Pkinase (in vivo); T386 IGLNQPstPtHAAGV (in vitro)
- MAPK1: S246 HILGILGsPsQEDLN in Pkinase (in vivo and in vitro)
- MAPK7: T733 LPPVFsGtPKGSGAG (in vivo)
- MAPKAPK2: S272 SNHGLAIsPGMKTRI in Pkinase (in vitro); S9 LSNSQGQsPPVPFPA (in vitro); T222 tSHNsLttPCytPYY in Pkinase (in vitro); T25 APPPQPPtPALPHPP (in vitro); T334 QstKVPQtPLHtsRV (in vitro)
- MAPKAPK5: T182 IDQGDLMtPQFtPyY in Pkinase (in vitro)
- MAPT: T231 KKVAVVRtPPKsPss (in vitro); S199 GDRsGyssPGsPGtP (in vivo and in vitro); S396 GAEIVyKsPVVsGDt (in vivo and in vitro); S404 PVVsGDtsPRHLsNV (in vitro); S262 NVKskIGstENLkHQ in Tubulin-binding (in vivo); T153 DGKtKIAtPRGAAPP (in vitro); S191 ssGEPPKsGDRsGys (in vitro); S46 tDAGLkEsPLQtPtE (in vitro); S202 sGyssPGsPGtPGsR (in vitro); T217 sRtPsLPtPPtREPK (in vitro); T50 LkEsPLQtPtEDGsE (in vitro); T181 ktPPAPktPPssGEP (in vivo and in vitro); T175 AtRIPAktPPAPktP (in vitro); T212 tPGsRsRtPsLPtPP (in vitro); T205 ssPGsPGtPGsRsRt (in vitro); S422 GsIDMVDsPQLAtLA (in vitro); S235 VVRtPPKsPssAKsR (in vitro)
- MARCKS: S46 VKVNGDAsPAAAEsG in MARCKS (in vitro)
- MBP: T232 KNIVTPRtPPPSQGK in Myelin_MBP (in vitro)
- MCL1: T163 tDGsLPstPPPAEEE (in vivo and in vitro)
- MCRIP1: T30 PsSsEIFtPAHEENV in FAM195 (in vivo and in vitro); S21 kRtssPRsPPsSsEI in FAM195 (in vivo and in vitro)
- MCTS1: T81 REGPFYPtLRLLHkY in Pre-PUA (in vitro)
- MDM2: S166 SsRRRAIsEtEENsD (in vivo)
- MED1: T1457 HsKsPAytPQNLDsE (in vivo and in vitro); T1032 SSSNRPFtPPTsTGG (in vivo)
- MED14: S986 NEDDNPPsPIGGDMM (in vitro)
- METTL3: S43 rNPEAALsPTFRsDs (in vivo); S525 YGMIERLsPGTRKIE in MT-A70 (in vivo); S50 sPTFRsDsPVPtAPt (in vivo)
- MITF (melanocyte inducing transcription factor): S73 PGSSAPNsPMAMLTL in MITF_TFEB_C_3_N (in vivo and in vitro); S180 PGSSAPNsPMAMLTL in MITF_TFEB_C_3_N (in vivo)
- MKNK1: T255 ITtPELTtPCGSAEY in Pkinase (in vitro)
- MRTFA: S454 tGstPPVsPtPsERS (in vivo)
- MTMR2: S58 StSADNFsPDLRVLR (in vivo and in vitro)
- MYC: T73 kkFELLPtPPLsPsR in Myc_N (in vitro); S77 LLPtPPLsPsRRsGL in Myc_N (in vivo and in vitro); S77 LLPtPPLsPsRRsGL in Myc_N (in vivo, rat kinase)
- MYCN: S62 LLPtPPLsPsrGFAE in Myc_N (in vivo)
- MYLK: S1779 sstGsPtsPLNAEKL (in vitro)
- NANOG: S52 MPHTEtVsPLPssMD (in vitro); S65 MDLLIQDsPDsStsP (in vitro)
- NCAM1: T803 HTEPNETtPLTEPEK (in vitro)
- NCF1: S345 QARPGPQsPGsPLEE (in vivo)
- NCF2: T233 EPPPRPKtPEIFRAL (in vitro)
- NCOA1: T1179 NYGTNPGtPPASTsP in DUF1518 (in vitro); S1185 GtPPASTsPFSQLAA in DUF1518 (in vitro); S395 PsVNPsIsPAHGVAR (in vitro)
- NCOA2: S736 tIkQEPVsPkkKENA in DUF4927 (in vitro)
- NCOA6: S884 NKDVTLTsPLLVNLL (in vitro)
- NDEL1: T219 AsLsLPAtPVGKGTE in NUDE_C (in vitro); T245 GFGtsPLtPSARISA in NUDE_C (in vitro)
- NEFL: T21 ykRRYVEtPrVHISS in Filament_head (in vitro)
- NFATC4: S676 SNGRRKRsPTQSFRF in RHD_dimer (in vivo and in vitro)
- NOS3: S600 MSGPYNSsPRPEQHK in Flavodoxin_1 (in vivo and in vitro)
- NOX5: S498 RSVtMRKsQRSsKGS in FAD_binding_8 (in vivo)
- NOXA1: S282 VGKQAPLsPGLPAMG (in vivo and in vitro)
- NR3C2: S196 EKSPSVCsPLNMTSS (in vivo); S263 NVGsPLssPLSSMKS (in vivo); S227 FGSFPVHsPITQGTP (in vivo); S361 TLRDVVPsPDTQEKG (in vivo); S287 SVKsPVSsPNNVTLR (in vivo); S238 QGTPLTCsPNVENRG (in vivo)
- NR4A1: S431 IPGFAELsPADQDLL in Hormone_recep (in vivo)
- NR4A2: S126 SVYYKPssPPtPTtP (in vitro, mouse kinase); T132 ssPPtPTtPGFQVQH (in vitro, mouse kinase); T129 YKPssPPtPTtPGFQ (in vitro, mouse kinase); T185 FKQsPPGtPVSSCQM (in vitro, mouse kinase)
- NR5A1: S203 EYPEPYAsPPQPGLP (in vivo)
- NUP153: T388 VyFkPsLtPsGEFRK in Nup153 (in vivo and in vitro); T369 PPVQRLMtPKPVsIA in Nup153 (in vitro); S516 TNKVQMtsPsstGsP in Nup153 (in vitro); S257 ktsQLGDsPFyPGkT in Nup153 (in vitro); S338 IVssPLNsPLDrsGI in Nup153 (in vitro); S320 QsLEkMssPLADAkR in Nup153 (in vitro); S529 sPMFKFSsPIVKsTE in Nup153 (in vivo and in vitro); S334 RIPsIVssPLNsPLD in Nup153 (in vitro); T413 TGYEkNMtPGQNREQ in Nup153 (in vitro); S522 tsPsstGsPMFKFSs in Nup153 (in vitro)
- NUP214: S1809 NAPAFGQsPGFGQGG (in vitro); S1710 VSSSGFSsPAFGTTA (in vitro)
- NUP50: S315 TQSkPVSsPFPTkPL (in vivo and in vitro); S221 kVAAEtQsPsLFGst (in vivo and in vitro)
- PARP1: S372 VAAtPPPstAsAPAA (in vivo); T373 AAtPPPstAsAPAAV (in vivo)
- PARVA: S4 ____MAtsPQKsPsV (in vivo); S8 MAtsPQKsPsVPKsP (in vivo)
- PBK: S32 PtINIPAsPFMQKLG (in vivo and in vitro)
- PCBP2: S272 FsGIEsssPEVkGyW (in vivo and in vitro); T213 SASFPHTtPSMCLNP (in vivo and in vitro); S173 MLETLSQsPPKGVtI (in vivo and in vitro); S189 yRPkPsssPVIFAGG (in vivo and in vitro)
- PDE4B: S659 YQSMIPQsPSPPLDE (in vitro); S487 YQSMIPQsPSPPLDE (in vitro)
- PDE4C: S535 YQSKIPRsPSDLTNP (in vitro)
- PDE4D: S413 YQSTIPQsPSPAPDD (in vivo and in vitro); S579 YQSTIPQsPSPAPDD (in vivo and in vitro); S490 YQSTIPQsPSPAPDD (in vivo and in vitro)
- PDX1: S66 QGsPPDIsPYEVPPL (in vitro); S61 LGALEQGsPPDIsPY (in vitro)
- PGK1: S203 yFAkALEsPERPFLA in PGK (in vitro)
- PGR: S294 APMAPGRsPLATTVM in Prog_receptor (in vivo and in vitro)
- PITPNM1: T1223 AEREGPGtPPTTLAr (in vivo); T794 LEMLVPStPTSTSGA in DDHD (in vivo)
- PKM: S37 MCRLDIDsPPItARN (in vivo and in vitro)
- PLA2G4A: S505 LNTSYPLsPLSDFAT in PLA2_B (in vitro)
- PLCB1: S982 KkKsEPssPDHGssT (in vivo and in vitro)
- PML: T28 PTMPPPEtPSEGRQP (in vivo and in vitro); S527 PHLDGPPsPRsPVIG in DUF3583 (in vivo and in vitro); S530 DGPPsPRsPVIGsEV in DUF3583 (in vivo and in vitro); S38 EGRQPsPsPsPTERA (in vivo and in vitro); S36 PSEGRQPsPsPsPTE (in vivo and in vitro); S40 RQPsPsPsPTERAPA (in vivo and in vitro)
- POU5F1: T118 sPEPCtVtPGAVkLE (in vitro); S111 EsNsDGAsPEPCtVt (in vivo and in vitro); S355 VSVTtLGsPMHsN__ (in vitro)
- PPARG: S112 AIkVEPAsPPYYSEK (in vitro)
- PRDX6: T177 TAEKRVAtPVDWkDG in 1-cysPrx_C (in vitro)
- PTPN12: S571 KtVsLtPsPtTQVEt (in vivo and in vitro)
- PTPN7: S93 ALQRQPPsPKQLEEE (in vitro); T66 EPICsVNtPREVTLH (in vitro)
- PTPRCAP: S163 EGDLVLGsPGPASAG in PTPRCAP (in vivo)
- PXN: S83 FIHQQPQsssPVyGs in Paxillin (in vivo); S126 sFPNKQKsAEPsPtV in Paxillin (in vivo); S130 KQKsAEPsPtVMSts in Paxillin (in vivo)
- RAMAC: S36 yLKRPPEsPPIVEEW in RAM (in vivo and in vitro)
- RBM17: S222 EEQDRPRsPtGPsNs (in vivo and in vitro); T71 DDrQIVDtPPHVAAG (in vivo and in vitro)
- REST: S861 sVsTEDLsPPsPPLP (in vivo and in vitro); S864 TEDLsPPsPPLPKEN (in vivo and in vitro)
- RGS19: S151 EDyVsILsPkEVSLD in RGS (in vivo and in vitro)
- RORA: T128 PGEAEPLtPTYNISA (in vitro)
- RORC: S205 ASCHLEYsPERGKAE (in vivo and in vitro)
- RPS3: T42 sGVEVRVtPTRtEII in KH_2 (in vivo and in vitro)
- RPS6KA1: T573 AENGLLMtPCytANF in Pkinase (in vitro); T573 AENGLLMtPCytANF in Pkinase (in vivo, rat kinase)
- RPS6KA3 (ribosomal protein S6 kinase A3): Y529 TITKTVEyLHAQGVV in Pkinase (in vitro); Y488 DVyDDGKyVYVVTEL in Pkinase (in vitro)
- RPS6KA5: S360 TEMDPTYsPAALPQS in Pkinase_C (in vivo); T581 PDNQPLKtPCFTLHY in Pkinase (in vivo)
- RPS6KB1: S434 sFEPKIRsPRRFIGs (in vitro, mouse kinase); S447 GsPRtPVsPVkFsPG (in vitro); T444 RFIGsPRtPVsPVkF (in vitro); S434 sFEPKIRsPRRFIGs (in vitro)
- RPTOR: S696 EKNyALPsPAttEGG (in vivo and in vitro); S863 LtQsAPAsPtNkGVH (in vivo and in vitro); S8 MESEMLQsPLLGLGE (in vivo and in vitro)
- RRAS: S201 QEQELPPsPPsAPRK (in vivo, mouse kinase)
- RRAS2: S186 QEQECPPsPEPtRkE (in vivo)
- RUNX1 (RUNX family transcription factor 1): S276 DTRQIQPsPPWSYDQ (in vivo); T300 sPSVHPAtPIsPGRA (in vivo); S303 VHPAtPIsPGRASGM (in vivo); S462 AEGSHSNsPTNMAPS in RunxI (in vivo); S293 QYLGSIAsPSVHPAt (in vivo); S266 QYLGsIAsPsVHPAt (in vivo and in vitro, rat kinase); S249 DTRQIQPsPPWsyDQ (in vivo and in vitro, rat kinase)
- RXRA: S260 NMGLNPssPNDPVtN in Hormone_recep (in vivo and in vitro)
- SH2B1: S96 PPILAPLsPGAEIsP (in vitro)
- SHARPIN: S146 ACPVsLPsPPEAStL (in vivo and in vitro); T309 APREAPAtGPsPQHP (in vitro); S165 PEADLPRsPGNLtER (in vitro)
- SHC4: T159 GHRATALtPDSCPLP (in vivo and in vitro)
- SHOC2: T507 GLGENLLtHLPEEIG in LRR_8 (in vivo)
- SLC6A4: T616 IKsItPEtPTEIPCG (in vitro)
- SLC9A1: S726 IDPAsPQsPEsVDLV (in vitro); S693 VPAHKLDsPtMsRAR in NEXCaM_BD (in vitro); S770 MMRsKETssPGtDDV (in vitro); T779 PGtDDVFtPAPsDsP (in vitro); S771 MRsKETssPGtDDVF (in vitro); S723 VItIDPAsPQsPEsV (in vitro); S785 FtPAPsDsPssQRIQ (in vitro)
- SMAD1: S195 PNSSYPNsPGSSSSt (in vitro); S187 NSHPFPHsPNSSYPN (in vitro); S206 SSStYPHsPTSSDPG (in vitro); S214 PTSSDPGsPFQMPAD (in vitro)
- SMAD2: S255 ELsPTTLsPVNHsLD (in vitro); S250 TGsPAELsPTTLsPV (in vitro); S245 NQsMDTGsPAELsPT (in vitro); T220 QSNYIPEtPPPGYIS (in vitro)
- SMAD3: T179 PQSNIPEtPPPGYLS (in vitro); S213 NLsPNPMsPAHNNLD (in vitro); S208 DAGsPNLsPNPMsPA (in vitro); S204 NHSMDAGsPNLsPNP (in vitro); S208 DAGsPNLsPNPMsPA (in vivo, rat kinase)
- SNAI1: S104 GkGsQPPsPPsPAPs (in vivo and in vitro); S82 ASLRLQEsPRVAELT (in vivo and in vitro)
- SNAI2: S87 SSSLGRVsPPPPsDT (in vivo and in vitro); S104 KDHsGSEsPISDEEE (in vitro)
- SORBS3: S188 DGPQLPTsPRLTAAA (in vivo and in vitro)
- SOS1: S1178 IMSKHLDsPPAIPPR (in vitro); S1197 kAYsPrysISDRTSI (in vitro); S1193 QPTSkAYsPrysISD (in vitro); S1132 TLPHGPRsAsVssIS (in vitro); S1167 EsAPAEssPsKIMSK (in vitro)
- SOX10 (SRY-box transcription factor 10): T244 GPPtPPTtPkTELQS (in vivo and in vitro); T240 GQSHGPPtPPTtPkT (in vivo and in vitro)
- SP1: S59 GGQEsQPsPLALLAA (in vivo and in vitro); T739 sEGSGtAtPSALITT (in vivo and in vitro); T453 SGPIIIRtPTVGPNG (in vivo and in vitro); T739 sEGSGtAtPSALITT (in vivo, rat kinase); T453 SGPIIIRtPTVGPNG (in vivo, rat kinase)
- SP3: S73 CsKIGPPsPGDDEEE (in vivo and in vitro)
- SPHK1: S225 VGSKTPAsPVVVQQG (in vivo and in vitro)
- SPHK2: T614 AFRLEPLtPRGVLTV in YegS_C (in vivo and in vitro); S387 PATVEPAsPTPAHSL (in vivo and in vitro)
- SREBF1: S117 YPSMPAFsPGPGIkE (in vivo and in vitro); T81 SPPQPAPtPLKMYPS (in vitro); S93 YPSMPAFsPGPGIKE (in vitro)
- SREBF2: S432 NQNVLLMsPPASDSG (in vivo and in vitro); S455 SIDSEPGsPLLDDAK (in vivo and in vitro)
- STAT3: S727 NtIDLPMsPrTLDSL (in vivo)
- STAT5A: S780 DsLDsRLsPPAGLFT (in vivo and in vitro)
- STIM1: S608 PsAPPGGsPHLDSSR (in vivo); S575 LVEKLPDsPALAKkA (in vivo and in vitro); S621 SRsHsPssPDPDtPs (in vivo)
- STMN3: S68 PSDLsPEsPMLssPP in Stathmin (in vitro)
- TAB1: S438 tPTLTNQsPTLtLQS (in vivo)
- TAGLN2: S145 ArDDGLFsGDPNWFP (in vivo and in vitro)
- TCF3: S359 sPStPVGsPQGLAGT (in vitro); S352 SSNNFSSsPStPVGs (in vitro); T355 NFSSsPStPVGsPQG (in vitro)
- TERF2: S365 PTQALPAsPALKNKR (in vivo and in vitro)
- TFAM: S177 FQEAKGDsPQEKLKT in HMG_box_2 (in vivo and in vitro)
- TGS1: S298 DLVsFPssPIMVDND (in vivo and in vitro)
- TH: S58 SYTPTPRsPRFIGRR in TOH_N (in vitro); S62 SYTPTPRsPRFIGRR in TOH_N (in vitro); S31 KQAEAIMsPRFIGRR in TOH_N (in vitro)
- THRB: S142 IQKNLHPsYSCkYEG in zf-C4 (in vivo and in vitro)
- TOB1: S154 SSVSSsPsPPFGHSA (in vivo and in vitro); S152 PASSVSSsPsPPFGH (in vivo and in vitro); S164 FGHSAAVsPTFMPRS (in vivo and in vitro)
- TOP2A: S1247 kNENtEGsPQEDGVE (in vitro); S1361 sPPKTKtsPKLsNkE (in vitro); S1354 DFVPsDAsPPKTKts (in vitro); S1393 GsVPLsssPPAtHFP (in vitro); S1213 QMAEVLPsPRGQRVI (in vitro)
- TP53: S15 PsVEPPLsQEtFsDL in P53_TAD (in vitro, mouse kinase); S15 PsVEPPLsQEtFsDL in P53_TAD (in vivo and in vitro); T55 DDIEQWFtEDPGPDE in TAD2 (in vivo and in vitro)
- TP53BP2: S827 NSDMPAPsPGLDYEP (in vitro)
- TPD52: S40 GNssPPGsPTLQKFG (in vivo and in vitro)
- TPPP: S18 ANRtPPKsPGDPskD (in vitro); S160 GVtKAIssPtVSRLT in p25-alpha (in vitro)
- TRAP1: S511 NrHLAEHsPyyEAMk in HSP90 (in vivo)
- TSC2: S664 KkTSGPLsPPTGPPG in Tuberin (in vivo)
- TTK: S821 GQLVGLNsPNsILkA (in vivo)
- TWIST1: S68 GGGDEPGsPAQGkRG (in vivo and in vitro)
- TXNIP: T349 HRLEsPttPLLDDMD (in vivo and in vitro)
- USP11: S948 GssGAPAsPACssPP (in vivo)
- WASF2: S308 PPAPPLGsPPGPKPG (in vitro); S296 PKRssVVsPsHPPPA (in vitro)
- WTAP: S341 AGYESVDsPtGsENs (in vivo and in vitro); S306 tEDDFPssPGNGNKs (in vivo); T148 ELSAWkFtPDSQTGK in Wtap (in vivo)
- WWC1: S548 SsPSPPCsPLMADPL (in vivo and in vitro); S542 sPRSsLSsPSPPCsP (in vitro)
- YTHDF2 (YTH N6-methyladenosine RNA binding protein F2): S39 DDFEPyLsPQARPNN (in vivo); T381 SQAGSGstPsEPHPV (in vivo)
